1,3-propane sultone
Cricetulus griseus, Comparative Toxicogenomics Database, MeSH C003218

Effects on cell and tissue processes:
- 1,3-propane sultone results in decreased cellular metabolic process, in Lung, Cells, Cultured (PMID 32659469)
- 1,3-propane sultone results in decreased chromosome organization, in Lung, Cells, Cultured (PMID 32659469)
- 1,3-propane sultone results in increased micronucleus organization, in Lung, Cells, Cultured (PMID 32659469)
